xanthine dehydrogenase (bacterial) (EC 1.17.1.4): catalytic mechanism

Rhodobacter capsulatus xanthine dehydrogenase (RcXDH), a cytoplasmic enzyme, catalyses the hydroxylation of a wide variety of purine, pyrimidine, pterin, and aldehyde substrates. Oxidation of the substrate occurs in the molybdenum centre, and the reduced enzyme is reoxidised by the oxidant substrate, NAD+ or molecular oxygen, through FAD. The cofactors of this enzyme are located on different polypeptides. The FAD and the two different [2Fe-2S] iron-sulphur clusters are found on the XDHA subunit, while the molybdenum cofactor (Moco), with a bicyclic pterin and monocyclic pyran coordinated to it, is bound to the XDHB subunit.
Reference protein: O54050; O54051
Reaction: water (CHEBI:15377) + NAD(1-) (CHEBI:57540) + 9H-xanthine (CHEBI:17712) => hydron (CHEBI:15378) + NADH(2-) (CHEBI:57945) + 7,9-dihydro-1H-purine-2,6,8(3H)-trione (CHEBI:17775)

Mechanism proposal 1 (rating 3 of 3): XDH cycles between mainly 2-electron and 4-electron reduced states during enzyme turnover. Catalysis is initiated by the abstraction of a proton from the Mo-OH group by Glu730, followed by a nucleophilic attack on the carbon centre to be hydroxylated (the C-8 position of the substrate) and the concomitant hydride transfer from the C-8 carbon centre to the Mo(VI)=S of the molybdenum centre. This yields an LMo(IV)(SH)(OR) transition state intermediate, with L representing a unique pyranopterin cofactor coordinated to the metal via an enedithiolate sidechain, and OR representing the now hydroxylated product coordinated to the molybdenum via the newly introduced hydroxyl group. The accumulation of negative charge on the transition state is stabilised by Arg310. The bound product is displaced from the molybdenum coordination sphere by hydroxide from the solvent, electron transfer out of the molybdenum centre to FAD via the iron-sulphur centres, and deprotonation of the Mo-SH to regenerate the original, oxidised LMo(VI)OS(OH). The iron-sulphur centres, as well as providing an electron transfer pathway from molybdenum to FAD, also act as electron sinks, storing reducing equivalents during catalysis, and so control the reactivity of FAD by way of its one-electron-reduced or fully-reduced state. Electron transfer to FAD from the iron-sulphur centre occurs by one-electron steps, followed by a two-electron transfer to react with NAD+. After binding of NAD+, fully reduced FAD is oxidised concomitantly with the reduction of NAD+.
Step 1. 
References: The mechanism of action of xanthine oxidase. (PMID:4367215); The Role of Arginine 310 in Catalysis and Substrate Specificity in Xanthine Dehydrogenase from Rhodobacter capsulatus (PMID:17327224); The Role of Active Site Glutamate Residues in Catalysis ofRhodobacter capsulatusXanthine Dehydrogenase (PMID:15265866); Role of the Flavin Midpoint Potential and NAD Binding in Determining NAD Versus Oxygen Reactivity of Xanthine Oxidoreductase (PMID:9988690); doi:10.1016/j.jorganchem.2018.01.018; The reductive half-reaction of xanthine dehydrogenase from Rhodobacter capsulatus: the role of Glu232 in catalysis. (PMID:25258317)

Catalytic residues:
- Glu730 (Glu730 in PDB 1jrp chain B, CATH 3.30.365.10): proton shuttle (general acid/base)
- Arg310 (Arg310 in PDB 1jrp chain B, CATH 3.30.365.10): electrostatic stabiliser
